Compound: Ononin
KEGG compound C10509
Also called: Formononetin 7-O-glucoside

[Properties]
  Formula: C22H22O9
  Exact mass: 430.1264
  Mol weight: 430.40

[Reactions]
  Formononetin + UDP-glucose <=> Ononin + UDP (R07729, EC 2.4.1.170)
  Ononin + Malonyl-CoA <=> Formononetin 7-O-(6-O-malonyl-beta-D-glucoside) + CoA (R07731, EC 2.3.1.115)
  Formononetin 7-O-(6-O-malonyl-beta-D-glucoside) <=> Ononin (R07732)
  Ononin <=> Formononetin (R07733)

[Pathways]
  Isoflavonoid biosynthesis (map00943)

[Classification]
  Lipids > PK  Polyketides > PK12 Flavonoids > PK1205 Isoflavonoids
  Phytochemical compounds > Flavonoids > Isoflavonoids > Isoflavones
  Glycosides > O-glycosides > Flavonoid glycosides > Isoflavones
  Dietary phytochemicals [br08012.html] > Flavonoids

[Cross-references]
  CAS: 486-62-4
  PubChem: 12692
  ChEBI: 7775
  LIPIDMAPS: LMPK12050014
  KNApSAcK: C00002553
  J-GLOBAL: J12.916J
